Example of multiple clearance pathways affecting the pharmacokinetics of a typical protein therapeutic
Immunogenicity to Therapeutic Proteins: Impact on PK/PD and Efficacy. Narendra Chirmule, et al. AAPS J. 2012 Jun;14(2):296-302. PMC3326159, F1

Example of multiple clearance pathways affecting the pharmacokinetics of a typical protein therapeutic. Depicted is a two-compartment pharmacokinetic model with intravenous administration of a dose (D), concentrations of the protein therapeutic in the central (PT 1) and peripheral (PT 2) compartment, and interdepartmental clearance Q. The pharmacokinetic model includes two clearance pathways, one from the central compartment (CL 1) representative of for example renal metabolism or proteolytic degradation through the reticuloendothelial system, and a second unspecific proteolytic degradation pathway from the peripheral compartment (CL 2) Added to these two clearance pathways is, on the right side, a target-mediated disposition pathway that constitutes interaction of the protein therapeutic with its pharmacologic target receptor, which is in a homeostatic equilibrium of synthesis and degradation (synthesis rate k syn and degradation rate constant k deg). The dynamic equilibrium for the formation of the resulting protein therapeutic–receptor complex (PT–R) is determined through the association rate constant k on and the dissociation rate constant k off. The formation of PT–R does not only elicit the pharmacologic effect, but also triggers degradation of the complex. Thus, target binding and subsequent PT–R degradation constitute an additional clearance pathway for the protein therapeutic (CL 3). The left side of the graphic depicts the effect of an immune response to the protein therapeutic resulting in ADA formation. Again, the circulating concentration of the ADA is determined by a homeostatic equilibrium between its formation rate (k formation) and a catabolic turnover process (rate constant k cat). The ADA response results in the formation of immune complexes with the drug (ADA–PT). Dependent on the size and structure of the immune complexes, endogenous elimination pathways through the reticuloendothelial system may be triggered, most likely via Fcγ-mediated endocytosis. Thus, immune complex formation and subsequent degradation may constitute an additional clearance pathway (CL 4) for protein therapeutics
